# The Autism-related TMEM187 (TMEM187) Family (TC 9.B.360)

Transporter Classification Database family. Class 9: Incompletely Characterized Transport Systems; subclass 9.B: Putative transport proteins.

The Autism-related TMEM187 (TMEM187) Family The human TMEM187 gene is expressed in the brain and interacts with four known autism spectrum disease (ASD) genes, namely, HCFC1; TMLHE; MECP2; and GPHN (Rafi et al. 2019). TMM187 is in linkage with MECP2, which is a well-known determinant of brain structure and size and is a well-known autism gene. Other members of the TMEM gene family, TMEM132E and TMEM132D genes are associated with bipolar and panic disorders, respectively, while TMEM231 is a known syndromic autism gene. Together, TMEM187 and SYTL4 genes directly interact with recognized important ASD genes, and their mRNAs are found in extracellular vesicles in the nervous system and stimulate target cells to translate into active protein (Rafi et al. 2019). Homologues may have 8 or 4 or possibly 2 TMSs.